Relations of Homo sapiens IPO7P2 in Comparative Toxicogenomics Database, through Pathway Commons

IPO7P2 is affected by cadmium dichloride [PMID 26472689].